Organism: Pseudomonas aeruginosa PAO1
Location: Cytoplasmic Membrane

Protein: conserved hypothetical protein (PA1439); also called ybaN